MNXR145424: carotenoid psi-end group lyase (decyclizing)

Reaction: epsilon-carotene = delta-Carotene
Mass and charge balanced.
Compounds:
- epsilon-carotene (MNXM7341; metacycM:CPD-7414), C40H56, charge 0, SMILES CC1=CCCC(C)(C)[C@H]1/C=C/C(C)=C/C=C/C(C)=C/C=C/C=C(C)/C=C/C=C(C)/C=C/[C@H]1C(C)=CCCC1(C)C
- delta-Carotene (MNXM737154; keggC:C08586), C40H56, charge 0, SMILES CC(C)=CCC/C(C)=C/C=C/C(C)=C/C=C/C(C)=C/C=C/C=C(C)/C=C/C=C(C)/C=C/[C@H]1C(C)=CCCC1(C)C
EC numbers: 5.5.1.18 (lycopene epsilon-cyclase)

The same reaction in each source database:
- KEGG R07840 (carotenoid psi-end group lyase (decyclizing)): delta-Carotene <=> epsilon-Carotene
- MetaCyc RXN-8028: delta-carotene => epsilon-carotene
- Rhea 53128: delta-carotene = epsilon-carotene
- ModelSEED rxn07631 (carotenoid psi-end group lyase (decyclizing); R07840; lycopene epsilon-cyclase): delta-Carotene = epsilon-Carotene
- ModelSEED rxn28388 (RXN-8028.d; carotenoid psi-end group lyase (decyclizing); lycopene epsilon-cyclase): delta-Carotene = epsilon-Carotene
